MNXR188908: Betaine lipid synthase (trimethylase) (18:1(11Z)/18:1(11Z))

Reaction: 3 S-adenosyl-L-homocysteine + Diacylglyceryl-N,N,N-trimethylhomoserine (18:1(11Z)/18:1(11Z)) = 3 S-adenosyl-L-methionine + Diacylglycerolhomoserine (18:1(11Z)/18:1(11Z))
Not balanced or not checked.
Compounds:
- S-adenosyl-L-homocysteine (MNXM1102167; chebi:57856), C14H20N6O5S, charge 0, SMILES NC1=NC=NC2=C1N=CN2[C@@H]1O[C@H](CSCC[C@H]([NH3+])C(=O)[O-])[C@@H](O)[C@H]1O
- Diacylglyceryl-N,N,N-trimethylhomoserine (18:1(11Z)/18:1(11Z)) (MNXM147082; biggM:dgts18111Z18111Z)
- S-adenosyl-L-methionine (MNXM1363767; chebi:59789), C15H23N6O5S, charge 1, SMILES C[S+](CC[C@H]([NH3+])C(=O)[O-])C[C@H]1O[C@@H](N2C=NC3=C2N=CN=C3N)[C@H](O)[C@@H]1O
- Diacylglycerolhomoserine (18:1(11Z)/18:1(11Z)) (MNXM148219; biggM:dghs18111Z18111Z)

The same reaction in each source database:
- BiGG TM18111Z18111Z (Betaine lipid synthase (trimethylase) (18:1(11Z)/18:1(11Z))): 3 S-Adenosyl-L-homocysteine + 3 H+ + Diacylglyceryl-N,N,N-trimethylhomoserine (18:1(11Z)/18:1(11Z)) = 3 S-Adenosyl-L-methionine + Diacylglycerolhomoserine (18:1(11Z)/18:1(11Z))
- ModelSEED rxn35137 (betaine lipid synthase (trimethylase) (18:1(11Z)/18:1(11Z)); R_TM18111Z18111Z): 3 S-Adenosyl-L-methionine + diacylglycerolhomoserine (18:1(11Z)/18:1(11Z)) = 3 S-Adenosyl-homocysteine + 3 H+ + diacylglyceryl-N,N,N-trimethylhomoserine (18:1(11Z)/18:1(11Z))
